EC 2.4.1.90: N-acetyllactosamine synthase (BRENDA) (part 2 of 4)
Reaction: UDP-alpha-D-galactose + N-acetyl-D-glucosamine = UDP + N-acetyllactosamine

Bella, A.; Whitehead, J.S.; Kim, Y.S. Human plasma uridine diphosphate galactose-glycoprotein galactosyltransfertase. Purification, properties and kinetics of the enzyme-catalysed reaction (1977), Biochem. J., 167, 621-628.
Organisms: Homo sapiens
Substrates and products: UDPgalactose + alpha1-acid glycoprotein -> (not stated); UDPgalactose + degalactosylated fetuin -> UDP + fetuin containing beta-1,4-galactose linkages; UDPgalactose + glucose in presence of alpha-lactalbumin; products: lactose + UDP
Metals and ions: Mn2+ required; Mn2+ Km: 0.4 mM
Activators (+): alpha-lactalbumin stimulates transfer of galactose from UDPgalactose to N-acetylgalactosamine
Inhibitors (-): alpha1-Acid glycoprotein above 1.4 mM with respect to acceptor sites; N-acetylglucosamine above 10 mM
Localisation: soluble
Source tissue: plasma
Subunits: x * 70000-80000, SDS-PAGE
Molecular weight: 85000 90000 gel filtration
Temperature optimum: 30 reaction with N-acetylglucosamine and UDPgalactose, reaction with alpha1-acid glycoprotein and UDPgalactose
KM (mM): 0.0039 N-acetylglucosamine; 0.024 UDPgalactose; 0.2 alpha1-Acid glycoprotein
Specific activity (µmol/min/mg): 0.535
pH Optimum: 7.5 reaction with N-acetylglucosamine and UDPgalactose, reaction with alpha1-acid glycoprotein and UDPgalactose

Fraser, I.H.; Mookerjea, S. Purification of membrane-bound galactosyltransferase from rat liver microsomal fractions (1977), Biochem. J., 164, 541-547.
Organisms: Rattus norvegicus
Substrates and products: UDPgalactose + glucose -> lactose + UDP (in presence of alpha-lactalbumin)
Metals and ions: Mn2+ (required)
Activators (+): alpha-lactalbumin (stimulates transfer of galactose from UDPgalactose to N-acetylgalactosamine)
Inhibitors (-): EDTA
KM: 0.0108 mM for UDPgalactose
Localisation: membrane; microsome
Source tissue: liver
Subunits: x * 65000-70000, SDS-PAGE
pH optimum: 6.5
pH range: 5.5-8 (less than 50% of maximal activity above and below)

Rao, A.K.; Garver, F.; Mendicino, J. Biosynthesis of the carbohydrate units of immunoglobulins. 1. Purification and properties of galactosyltransferases from swine mesentary lymph nodes (1976), Biochemistry, 15, 5001-5009.
Organisms: Sus scrofa
Substrates and products: UDP-alpha-D-galactose + glycopeptide from porcine immunoglobulin G -> (not stated); UDP-alpha-D-galactose + immunoglobulin G heavy chain -> (not stated); UDPgalactose + fetuin -> (not stated); UDPgalactose + immunoglobulin heavy chain -> (not stated); UDPgalactose + N-acetyl-beta-D-glucosaminyl-glycopeptide glycopeptide prepared from porcine IgG immunoglobulin; products: UDP + beta-D-galactosyl-1,4-N-acetyl-beta-D-glucosaminylglycopeptide; UDPgalactose + N-acetylglucosamine -> UDP + N-acetyllactosamine; UDPgalactose + ovalbumin -> (not stated); UDPgalactose + p-nitrophenyl 2-acetamido-2-deoxy-beta-glucoside -> (not stated)
Inhibitors (-): N-acetylglucosamine competitively inhibits the transfer of galactose to glycoprotein substrates; p-nitrophenyl 2-acetamido-2-deoxy-beta-glucoside competitively inhibits the transfer of galactose to glycoprotein substrates; UDP competitively inhibits the transfer of galactose to glycoprotein substrates; UMP competitively inhibits the transfer of galactose to glycoprotein substrates
Localisation: membrane; soluble
Source tissue: mesenteric lymph node
Subunits: monomer 1 * 57000, SDS-PAGE
Molecular weight: 57000 sucrose density gradient centrifugation
Storage: -20°C, 0.02 M Tris/HCl buffer, pH 7.5, stable for several months
KM (mM): 0.02 immunoglobulin G heavy chain; 0.022 UDPgalactose; 0.029 fetuin; 0.054 ovalbumin; 0.25 glycopeptide from porcine immunoglobulin G; 0.66 p-nitrophenyl 2-acetamido-2-deoxy-beta-glucoside; 5.8 N-acetylglucosamine
Specific activity (µmol/min/mg): 0.035
pH Optimum: 6.8

Chandler, D.K.; Silvia, J.C.; Ebner, K.E. Inactivation of galactosyltransferase by lactoperoxidase and N-acetylimidazole (1980), Biochim. Biophys. Acta, 616, 179-187.
Organisms: Bos taurus
Substrates and products: UDPgalactose + N-acetylglucosamine -> UDP + N-acetyllactosamine
Inhibitors (-): the enzyme is totally inactivated by iodination with lactoperoxidase, EC 1.11.1.7. Substrates protect against inactivation; N-Acetylimidazole activity is partially restored by treatment with hydroxylamine
Localisation: soluble
Source tissue: milk

Nelson, J.D.; Jato-Rodriguez, J.J.; Mookerjea, S. The occurrence and properties of soluble UDP-galactose:glycoprotein galactosyltransferase in human amniotic fluid (1974), Can. J. Biochem., 52, 42-50.
Organisms: Homo sapiens, Rattus norvegicus
Substrates and products: UDPgalactose + degalactosylated fetuin -> UDP + fetuin containing beta-1,4-galactose linkages [Homo sapiens, Rattus norvegicus]; UDPgalactose + N-acetylglucosamine -> UDP + N-acetyllactosamine [Homo sapiens, Rattus norvegicus]
Metals and ions: Mn2+ (required) [Homo sapiens, Rattus norvegicus]; Mn2+ (optimal concentration: 12.5 mM) [Homo sapiens, Rattus norvegicus]
Localisation: soluble [Homo sapiens, Rattus norvegicus]
Source tissue: amniotic fluid [Homo sapiens]; liver (fetal) [Rattus norvegicus]; lung (fetal) [Rattus norvegicus]; placenta [Homo sapiens, Rattus norvegicus]
pH optimum: 6.8 [Homo sapiens, Rattus norvegicus]
Temperature optimum: 37 °C [Homo sapiens]
Temperature range: 25-45 °C (less than 50% of maximal activity above and below) [Homo sapiens]
Storage: -20°C, stable for at least 2 months [Homo sapiens]

Wagner, R.R.; Cynkin, M.A. Glycoprotein metabolism: a UDP-galactose-glycoprotein galactosyltransferase of rat serum (1971), Biochem. Biophys. Res. Commun., 45, 57-62.
Organisms: Rattus norvegicus
Substrates and products: UDPgalactose + ovalbumin -> (not stated)
Metals and ions: Mn2+ required
Localisation: soluble
Source tissue: serum
Storage: -20°C, stable for 3 weeks
KM (mM): 0.0295 UDPgalactose
pH Optimum: 6 in Tris-maleate buffer

Fraser, I.H.; Mookerjea, S. Studies on the purification and properties of UDP-galactose glycoprotein galactosyltransferase from rat liver and serum (1976), Biochem. J., 156, 347-355.
Organisms: Rattus norvegicus
Substrates and products: UDPgalactose + degalactosylated fetuin -> UDP + fetuin containing beta-1,4-galactose linkages; UDPgalactose + glucose -> lactose + UDP (in presence of alpha-lactalbumin); UDPgalactose + N-acetylglucosamine -> UDP + N-acetyllactosamine
Metals and ions: Mn2+ (required); Mn2+ (optimal concentration: 12.5 mM)
Activators (+): alpha-lactalbumin (stimulates transfer of galactose from UDPgalactose to N-acetylgalactosamine)
Inhibitors (-): EDTA
KM: 0.0125 mM for UDPgalactose
Localisation: membrane; soluble
Source tissue: liver; serum
Subunits: x * 43000, SDS-PAGE
Molecular weight: 43000 Da (x * 43000, SDS-PAGE)
pH optimum: 6.8
Stability: more than 50% loss of activity on freezing
Storage: 4°C, more than 50% loss of activity after 1 week

Kitchen, B.J.; Andrews, P. Kinetic studies on the effect of uridine diphosphate galactose and manganous ions on the reaction between lactose synthetase A protein from human milk and p-hydroxymercuribenzoate (1974), Biochem. J., 143, 587-590.
Organisms: Homo sapiens
Inhibitors (-): p-hydroxymercuribenzoate
Localisation: soluble
Source tissue: milk

Ramakrishnan, B.; Shah, P.S.; Qasba, P.K. alpha-Lactalbumin (LA) stimulates milk beta-1,4-galactosyltransferase I (beta4Gal-T1) to transfer glucose from UDP-glucose to N-acetylglucosamine. Crystal structure of beta4Gal-T1*LA complex with UDP-Glc (2001), J. Biol. Chem., 276, 37665-37671.
Organisms: Bos taurus
Substrates and products: enzyme also catalyzes transfer of glucose from UDPglucose to N-acetylglucosamine; UDPgalactose + glucose -> lactose + UDP (in presence of alpha-lactalbumin); UDPgalactose + N-acetylglucosamine -> UDP + N-acetyllactosamine
Activators (+): alpha-lactalbumin (stimulates transfer of glucose from UDPglucose to N-acetylglucosamine); alpha-lactalbumin (stimulates transfer of galactose from UDPgalactose to N-acetylgalactosamine)
kcat: turnover number for UDPglucose in absence of alpha-lactalbumin is 3.48 and 14.8 in presence of alpha-lactalbumin
Source tissue: milk
Crystal structure: crystal structure of enzyme-alpha-lactalbumin complex with UDP-Glc

Nguyen, T.T.M.; Hinton, D.A.; Shur, B.D. Expressing murine beta1,4-galactosyltransferase in HeLa cells produces a cell surface galactosyltransferase-dependent phenotype (1994), J. Biol. Chem., 269, 28000-28009.
Organisms: Mus musculus
Cloning: HeLa cells expressing the murine enzyme on their surface spread more rapidly on laminin substrates than do control cells
Organism: expression of the enzyme in HeLa cells

Nakazawa, K.; Furukawa, K.; Narimatsu, H.; Kobata, A. Kinetic study of human beta-1,4-galactosyltransferase expressed in E. coli (1993), J. Biochem., 113, 747-753.
Organisms: Homo sapiens
Natural substrates and products: UDPgalactose + N-acetylglucosaminyl at the non-reducing ends of protein-bound oligosaccharides -> ? (the enzyme may be involved in the synthesis of poly-N-acetyllactosamine, lacto-N-neotetraose and probably lacto-N-neotetraosylceramide in addition to the formation of the Galbeta1-4GlcNAc group of glycoprotein sugar chains and lactose)
Substrates and products: UDP-alpha-D-galactose + asialo-agalacto-transferrin -> ?; UDPgalactose + agalacto-poly-N-acetyllactosamine -> ?; UDPgalactose + lacto-N-triaosylceramide -> ?; UDPgalactose + lacto-N-triose II -> ?
KM: 0.025 mM for UDPgalactose (recombinant enzyme); 0.064 mM for asialo-agalacto-transferrin (recombinant enzyme); 0.17 mM for agalacto-poly-N-acetyllactosamine; 0.19 mM for lacto-N-triose II; 0.83 mM for lacto-N-triaosylceramide; 2.5 mM for N-acetylglucosamine (recombinant enzyme)
Subunits: x * 38000, SDS-PAGE
Molecular weight: 38000 Da (x * 38000, SDS-PAGE)
Cloning: expression in Escherichia coli
Purification: recombinant enzyme

Gebhardt, S.; Bihler, S.; Schubert-Zsilaveez, M.; Riva, S.; Monti, D.; Falcone, L.; Danieli, B. Biocatalytic generation of molecular diversity: modification of ginsenoside Rb1 by beta-1,4-galactosyltransferase and Candida antarctica lipase (2002), Helv. Chim. Acta, 85, 1943-1959.
Organisms: Bos taurus
Substrates and products: regioselectivity towards specific C(4)glucose OH group in the complex protopanaxadiol glycoside ginsenoside Rb1
Source tissue: colostrum
Application: synthesis (preparation of a series of specific derivatives of the complex protopanaxadiol glycoside ginsenoside Rb1)

Uehara, K.; Muramatsu, T. Molecular cloning and characterization of beta-1,4-galactosyltransferase expressed in mouse testis (1997), Eur. J. Biochem., 244, 706-712.
Organisms: Mus musculus
Natural substrates and products: UDPgalactose + N-acetylglucosaminyl at the non-reducing ends of protein-bound oligosaccharides; comment, then products: the enzyme is involved in the biosynthesis of a variety of carbohydrate structures in glycoproteins and glycolipids (not stated)
Substrates and products: UDPgalactose + asialogalactofetuin -> (not stated); UDPgalactose + N-acetylglucosamine -> UDP + N-acetyllactosamine; UDPgalactose + N-acetylglucosaminyl at the non-reducing ends of protein-bound oligosaccharides the enzyme is involved in the biosynthesis of a variety of carbohydrate structures in glycoproteins and glycolipids; products: (not stated)
Source tissue: F9 cell; testis
Cloning: histidine-tagged 46000 Da protein produced in Escherichia coli
KM (mM): 0.0468 UDPgalactose; 0.0608 asialogalactofetuin; 1.6 N-acetylglucosamine
pH Optimum: 5

Sato, T.; Furukawa, K.; Bakker, H.; Van den Eijnden, D.H.; Van Die, I. Molecular cloning of a human cDNA encoding beta-1,4-galactosyltransferase with 37% identity to mammalian UDP-Gal: GlcNAc beta-1,4-galactosyltransferase (1998), Proc. Natl. Acad. Sci. USA, 95, 472-477.
Organisms: Homo sapiens
Protein: B4GALT5 (O43286)
Substrates and products: UDPgalactose + GlcNAcbeta-S-p-NP -> UDP + Galbeta1-4 GlcNAcbeta-S-p-NP; UDPgalactose + GlcNAcbeta1-6(GlcNAcbeta1-2)Manalpha1-3Manbeta1-O(CH2)8COOCH2-mNP -> UDP + Galbeta1-4 GlcNAcbeta1-6(GlcNAcbeta1-2)Manalpha1-3Manbeta1-O(CH2)8COOCH2-mNP; UDPgalactose + glucose -> lactose + UDP (enzyme has no lactose synthase activity in presence of alpha-lactalbumin); UDPgalactose + N-acetylglucosamine -> UDP + N-acetyllactosamine (7% of the activity with GlcNAcbeta-S-pNP)
Metals and ions: Mn2+ (20 mM, stimulates)
Source tissue: MRK-nu-1 cell
pH optimum: 7
Cloning: enzyme fused to protein A is expressed as a soluble form in COS-7 cells

Hollister, J.R.; Shaper, J.H.; Jarvis, D.L. Stable expression of mammalian beta1,4-galactosyltransferase extends the N-glycosylation pathway in insect cells (1998), Glycobiology, 8, 473-480.
Organisms: Bos taurus
Cloning: expression in Sf9 cells. Sfbeta4GalT cell, unlike the parental Sf9 cells, can terminally beta1,4-galactosylate gp64 during baculovirus infection

Hansske, B.; Thiel, C.; Lubke, T.; Hasilik, M.; Honing, S.; Peters, V.; Heidemann, P.H.; Hoffmann, G.F.; Berger, E.G.; Von Figura, K.; Korner, C. Deficiency of UDP-galactose:N-acetylglucosamine beta-1,4-galactosyltransferase I causes the congenital disorder of glycosylation type IId (2002), J. Clin. Invest., 109, 725-733.
Organisms: Homo sapiens
Natural substrates and products: UDPgalactose + N-acetylglucosaminyl at the non-reducing ends of protein-bound oligosaccharides -> ? (main enzyme responsible for the transfer of galactose residues from UDPgalactose into terminal N-acetylglucosamine residues of complex-type oligosaccharides in newly synthesized glycoproteins in the Golgi apparatus. Deficiency of UDP-galactose:N-acetylglucosamine beta-1,4-galactosyltransferase I causes the congenital disorder of glycosylation type IId, a severe neurologic disease characterized by a hydrocephalus, myopathy and blood-clotting defects)
Cloning: expression of mutant cDNA from a patient with the congenital disorder of glycosylation type IId leads to the synthesis of a truncated, inactive polypeptide, which is localized to the endoplasmic reticulum

Ramakrishnan, B.; Qasba, P.K. Structure-based design of beta 1,4-galactosyltransferase I (beta4Gal-T1) with equally efficient N-acetylgalactosaminyltransferase activity: point mutation broadens beta 4Gal-T1 donor specificity (2002), J. Biol. Chem., 277, 20833-20839.
Organisms: Bos taurus
Substrates and products: UDP-GalNAc + GlcNAc -> ? (transfer of GalNAc is only 1% of galactose transfer in wild type enzyme. Mutant enzyme Y289L exhibits nearly 100% of the galactose transferase activity); UDPgalactose + glucose -> lactose + UDP (in presence of alpha-lactalbumin); UDPgalactose + N-acetylglucosamine -> UDP + N-acetyllactosamine
Metals and ions: Mn2+ (required)
Activators (+): alpha-lactalbumin (stimulates transfer of galactose from UDPgalactose to N-acetylgalactosamine)
Variants: Y289I (mutation enhances GalNAc-transferase activity. Km for GlcNAc is increased compared to the wild type); Y289L (mutation enhances GalNAc-transferase activity. Km for GlcNAc is incereased compared to the wild type); Y289N (mutation enhances GalNAc-transferase activity. Km for GlcNAc is increased compared to the wild type)

Herrmann, G.F.; Elling, L.; Krezdorn, C.H.; Kleene, R.; Berger, E.G.; Wandrey, C. Use of transformed whole yeast cells expressing beta-1,4-galactosyltransferase for the synthesis of N-acetyllactosamine (1995), Bioorg. Med. Chem. Lett., 5, 673-676.
Organisms: Bos taurus, Homo sapiens
Substrates and products: UDPgalactose + N-acetylglucosamine -> UDP + N-acetyllactosamine [Homo sapiens, Bos taurus]
Application: synthesis [Bos taurus]; synthesis (use of transformed whole yeast cells, expressing the human N-acetylglucosamine beta-1,4-galactosyltransferase, in synthesis of N-acetyllactosamine) [Homo sapiens]

Elling, L.; Zervosen, A.; Gallego, R.G.; Nieder, V.; Malissard, M.; Berger, E.G.; Vliegenthart, J.F.G.; Kamerling, J.P. UDP-N-acetyl-alpha-D-glucosamine as acceptor substrate of beta-1,4-galactosyltransferase. Enzymatic synthesis of UDP-N-acetyllactosamine (1999), Glycoconjugate J., 16, 327-336.
Organisms: Homo sapiens
Protein: wild type and recombinant enzyme expressed in Saccharomyces cerevisiae
Substrates and products: UDPgalactose + N-acetylglucosamine -> UDP + N-acetyllactosamine; UDPgalactose + UDPglucose -> UDP + lactose
Inhibitors (-): alpha-lactalbumin (inhibits reaction with UDPgalactose and N-acetylglucosamine)
Source tissue: milk

Snow, D.M.; Shaper, J.H.; Shaper, N.L.; Hart, G.W. Determination of beta1,4-galactosyltransferase enzymatic activity by capillary electrophoresis and laser-induced fluorescence detection (1999), Anal. Biochem., 271, 36-42.
Organisms: Bos taurus
Specific activity: determination of beta1,4-galactosyltransferase enzymatic activity by capillary electrophoresis and laser-induced fluorescence detection, high sensitivity of product detection

Gastinel, L.N.; Cambillau, C.; Bourne, Y. Crystal structures of the bovine beta4galactosyltransferase catalytic domain and its complex with uridine diphosphogalactose (1999), EMBO J., 18, 3546-3557.
Organisms: Bos taurus
Localisation: Golgi apparatus; membrane
Crystal structure: crystal structures of the beta4galactosyltransferase catalytic domain and its complex with uridine diphosphogalactose

Kawano, J.I.; Ide, S.; Oinuma, T.; Suganuma, T. Regional distribution of beta1-4 galactosyltransferase in rat epididymis (1997), Acta Histochem. Cytochem., 30, 491-495.
Organisms: Rattus norvegicus
Natural substrates and products: UDPgalactose + N-acetylglucosaminyl at the non-reducing ends of protein-bound oligosaccharides -> ? (the soluble enzyme form from the luminal fluid of the epididymis is suggested to play a role on sperm maturation)
Localisation: membrane; soluble (enzyme exists as a soluble and a membrane-bound form)
Source tissue: epididymis (very high enzyme concentration in Golgi apparatus of epididymal duct epithelium from initial segment to intermediate caput, although much lower amounts of enzyme are in efferent ducts, distal caput, corpus and cauda. Even in the initial segment and caput epididymis, only low levels of soluble enzyme form are detected in the fluid)

Boeggeman, E.E.; Balajai, P.V.; Qasba, P.K. Functional domains of bovine beta-1,4-galactosyltransferase (1995), Glycoconjugate J., 12, 865-878.
Organisms: Bos taurus
Substrates and products: UDPgalactose + chitobiose -> (not stated); UDPgalactose + chitotriose -> (not stated); UDPgalactose + N-acetylglucosamine -> UDP + N-acetyllactosamine
Variants: C134S complete loss of activity; C342S 33fold increase in the apparent Km-value for UDPgalactose; N-terminal truncated forms of the enzyme between residues 1-129, do not show any significant difference in the apparent Km-values towards N-acetylglucosamine or linear oligosaccharide acceptors, e.g. for chitobiose and chitotriose, or for the nucleotide donor UDPgalactose. The binding behaviour of N-terminal and C-terminal fragments of the enzyme towards the N-acetylglucosamine-agarose and UDP-agarose columns differ, the former binds preferentially to the N-acetylglucosamine-columns, while the latter binds to UDP-agarose columns via Mn2+
Cloning: expression of wild-type and mutant enzymes in Escherichia coli

Nishida, Y.; Tamakoshi, H.; Kitagawa, Y.; Kobayashi, K.; Thiem, J. A novel bovine beta-1,4-galactosyltransferase reaction to yield beta-D-galactopyranosyl-(1-3)-linked disaccharides from L-sugars (2000), Angew. Chem., 39, 2000-2003.
Organisms: Bos taurus
Substrates and products: enzyme also catalyzes unusual galactosyl transfer to the 3-OH position of L-sugars; UDP-GalNAc + GlcNAc -> ? (at high concentrations of alpha-lactalbumin); UDPgalactose + 3-acetamido-3-deoxy-D-xylose -> ?; UDPgalactose + glucose -> lactose + UDP (in presence of alpha-lactalbumin); UDPgalactose + N-acetamido-3-deoxy-D-glucose -> ?; UDPgalactose + N-acetylglucosamine -> UDP + N-acetyllactosamine
Activators (+): alpha-lactalbumin (stimulates transfer of galactose from UDPgalactose to N-acetylgalactosamine)

Malissard, M.; Borsig, L.; Di Marco, S.; Gruetter, M.G.; Kragl, U.; Wandrey, C.; Berger, E.G. Recombinant soluble beta-1,4-galactosyltransferases expressed in Saccharomyces cerevisiae. Purification, characterization and comparison with human enzyme (1996), Eur. J. Biochem., 239, 340-348.
Organisms: Homo sapiens
Substrates and products: UDPgalactose + glucose -> lactose + UDP (in presence of alpha-lactalbumin); UDPgalactose + N-acetylglucosamine -> UDP + N-acetyllactosamine
Activators (+): alpha-lactalbumin (stimulates transfer of galactose from UDPgalactose to N-acetylgalactosamine)
KM: Km-value for ovalbumin for the N-deglycosylated recombinant enzyme is 6 mg/ml, and 15 mg/ml for th recombinant enzyme; 0.091 mM for UDPgalactose (recombinant enzyme); 0.106 mM for UDPgalactose; 0.143 mM for UDPgalactose (recombinant N-deglycosylated enzyme); 0.2 mM for UDPgalactose (reaction with glucose, wild-type enzyme and N-deglycosylated recombinant enzyme); 0.21 mM for UDPgalactose (reaction with glucose, recombinant enzyme); 1 mM for D-glucose (recombinant enzyme); 1.1 mM for D-glucose (recombinant N-deglycosylated enzyme); 2 mM for D-glucose; 3.3 mM for N-acetylglucosamine; 8.3 mM for N-acetylglucosamine (recombinant N-deglycosylated enzyme); 10 mM for N-acetylglucosamine (recombinant enzyme)
Specific activity: 6.9 µmol/min/mg (N-deglycosylated recombinant enzyme); 8.4 µmol/min/mg (recombinant enzyme)
Source tissue: milk
Post-translational modification: glycoprotein
Subunits: dimer (2 * 55000, SDS-PAGE)
Molecular weight: 55000 Da (2 * 55000, SDS-PAGE); 106000 Da (calculation from light-scattering experiments)
Thermal stability: 40 °C (4 h, 18% loss of activity); 50 °C (1 h, complete loss of activity)
Cloning: enzymatically active soluble N-deglycosylated enzyme form
Purification: recombinant enzyme

Park, J.E.; Lee, K.Y.; Do, S.I.; Lee, S.S. Expression and characterization of beta-1,4-galactosyltransferase from Neisseria meningitidis and Neisseria gonorrhoeae (2002), J. Biochem. Mol. Biol., 35, 330-336.
Organisms: Neisseria gonorrhoeae, Neisseria meningitidis
Protein: ATCC 31151 [Neisseria gonorrhoeae]; ATCC 13102 [Neisseria meningitidis]
Metals and ions: Ca2+ (about 50% of the activity with Mn2+) [Neisseria gonorrhoeae, Neisseria meningitidis]; Fe2+ (no activation) [Neisseria gonorrhoeae]; Fe2+ (partial activation) [Neisseria meningitidis]; Mg2+ (about 50% of the activity with Mn2+) [Neisseria gonorrhoeae, Neisseria meningitidis]; Mn2+ (required) [Neisseria gonorrhoeae, Neisseria meningitidis]; Mn2+ (no activation in presence of Fe2+, Zn2+ and Cu2+) [Neisseria gonorrhoeae, Neisseria meningitidis]
Activators (+): Triton X-100 (0.1-5%, 1.5fold stimulation) [Neisseria gonorrhoeae, Neisseria meningitidis]
Inhibitors (-): Cu2+ (complete inhibition in presence of Mn2+) [Neisseria gonorrhoeae, Neisseria meningitidis]; Zn2+ (complete inhibition in presence of Mn2+) [Neisseria gonorrhoeae, Neisseria meningitidis]
pH optimum: 6.5-7 [Neisseria gonorrhoeae, Neisseria meningitidis]
Cloning: expression under the control of the T7 promoter in Escherichia coli BL21 [Neisseria gonorrhoeae, Neisseria meningitidis]
Purification: recombinant enzyme [Neisseria gonorrhoeae, Neisseria meningitidis]

Boeggeman, E.; Qasba, P.K. Studies on the metal binding sites in the catalytic domain of beta1,4-galactosyltransferase (2002), Glycobiology, 12, 395-407.
Organisms: Bos taurus
Metals and ions: Mn2+ (the catalytic domain of the enzyme has two metal binding sites, each with a distinct affinity. Site I binds Mn2+ with high affinity and does not bind Ca2+. Site II binds a variety of metal ions, including Ca2+. In the primary metal binding site the Mn2+ ion is coordinated to five ligands, two supplied by the phosphates of the sugar nucleotide and the other three by D254, H347 and M344)
Variants: D254E (0.01% of the activity of the wild-type enzyme); D254N (0.01% of the activity of the wild-type enzyme); D320A (when partially activated by Mn2+ binding to the primary site, can be further activated by Co2+ or inhibited by Ca2+, an effect that is the opposite of what is observed with the wild-type enzyme); D320E (when partially activated by Mn2+ binding to the primary site, can be further activated by Co2+ or inhibited by Ca2+, an effect that is the opposite of what is observed with the wild-type enzyme); D320N (when partially activated by Mn2+ binding to the primary site, can be further activated by Co2+ or inhibited by Ca2+, an effect that is the opposite of what is observed with the wild-type enzyme); E317A (when partially activated by Mn2+ binding to the primary site, can be further activated by Co2+ or inhibited by Ca2+, an effect that is the opposite of what is observed with the wild-type enzyme); E317D (when partially activated by Mn2+ binding to the primary site, can be further activated by Co2+ or inhibited by Ca2+, an effect that is the opposite of what is observed with the wild-type enzyme); E317Q (when partially activated by Mn2+ binding to the primary site, can be further activated by Co2+ or inhibited by Ca2+, an effect that is the opposite of what is observed with the wild-type enzyme); H347D (in presence of Mn2+ retains 0.02% of wild-type enzyme activity, in presence of Co2+ retains 0.085% of wild-type enzyme activity); H347E (in presence of Mn2+ retains 0.1% of wild-type enzyme activity, in presence of Co2+ retains 0.4% of wild-type enzyme activity); H347N (in presence of Mn2+ retains 0.07% of wild-type enzyme activity, in presence of Co2+ retains 0.36% of wild-type enzyme activity); H347Q (in presence of Mn2+ retains 0.28% of wild-type enzyme activity, in presence of Co2+ retains 1.21% of wild-type enzyme activity); M344A (in presence of Mn2+ retains 54.5% of wild-type enzyme activity, in presence of Co2+ retains 6.15% of wild-type enzyme activity); M344Q (in presence of Mn2+ retains 15.37% of wild-type enzyme activity, in presence of Co2+ retains 31.08% of wild-type enzyme activity); mutations of Asp318 and Asp319 abolish enzyme activity
Cloning: expression in Escherichia coli

Ramakrishnan, B.; Boeggeman, E.; Qasba, P.K. Effect of Met344His mutation on the conformational dynamics of bovine beta-1,4-galactosyltransferase: crystal structure of the Met344His mutant in complex with chitobiose (2004), Biochemistry, 43, 12513-12522.
Organisms: Bos taurus
Reaction and mechanism: UDP-alpha-D-galactose + N-acetyl-D-glucosamine = UDP + N-acetyllactosamine (the GlcNAc residue at the nonreducing end of chitobiose makes extensive hydrophobic interactions with the highly conserved Tyr286)
Natural substrates and products: UDP-galactose + N-acetyl-D-glucosamine -> UDP + N-acetyllactosamine
Substrates and products: UDP-galactose + N-acetyl-D-glucosamine -> UDP + N-acetyllactosamine (specific for UDP-galactose)
Metals and ions: Ca2+ (active only with mutant enzymes M334H and M344E, no activity with wild-type enzyme and mutants M344A, M344S, and M344Q); Co2+ (less active than Mn2+ with wild-type and mutant enzymes); Mg2+ (active only with mutant enzymes M334H and M344E, no activity with wild-type enzyme and mutants M344A, M344S, and M344Q); Mn2+ (required, metal binding site structure with an uncommon coordination to the Sdelta atom of Met344, the site is located in the hinge region of along flexible loop, which changes from open to closed conformation upon binding of Mn2+ and UDP-galactose creating an oligosaccharide binding site in the enzyme structure, effect occurs specifically with UDP-galactose, not with other UDP-sugars,overview); metal ion specificity of wild-type and mutant enzymes, overview; Sr2+ (active only with mutant enzymes M334H and M344E, no activity with wild-type enzyme and mutants M344A, M344S, and M344Q); Zn2+ (less active than Mn2+ with wild-type and mutant enzymes)
KM: kinetics, wild-type and mutant M344H enzymes
kcat: 0.097 s-1 for UDP-galactose (mutant M344H, pH 8.0, 30°C); 3.6 s-1 for UDP-galactose (wild-type enzyme, pH 8.0, 30°C)
Specific activity: metal ion specificity of wild-type and mutant enzymes, overview; 0.00000013 µmol/min/mg (mutant M344H in presence of 5 mM Mn2+); 0.00000032 µmol/min/mg (mutant M344E in presence of 5 mM Mn2+); 0.00000191 µmol/min/mg (mutant M344Q in presence of 5 mM Mn2+); 0.00000197 µmol/min/mg (mutant M344S in presence of 5 mM Mn2+); 0.00000416 µmol/min/mg (mutant M344A in presence of 5 mM Mn2+); 0.00000535 µmol/min/mg (wild-type enzyme in presence of 5 mM Mn2+)
Localisation: Golgi apparatus; membrane (type II membrane-bound protein)
Variants: M344A (site-directed mutagenesis, altered metal ion specificity compared to the wild-type enzyme); M344E (site-directed mutagenesis, altered metal ion specificity compared to the wild-type enzyme); M344H (site-directed mutagenesis, the mutant shows altered conformational changes upon binding of Mn2+ and substrates or substrate analogues compared to the wild-type enzyme, it forms the closed conformation with bound Mn2+ and UDP-hexanolamine, loss of 98% of Mn2+ binding activity, increased activity with Mg2+); M344Q (site-directed mutagenesis, altered metal ion specificity compared to the wild-type enzyme); M344S (site-directed mutagenesis, altered metal ion specificity compared to the wild-type enzyme)
pH optimum: 8 (assay at)
Temperature optimum: 30 °C (assay at)
Crystal structure: M344H mutant enzyme complexed with UDP-Gal and Mn2+ or Mg2+, hanging drop vapour diffusion method, 30 mg/ml protein in solution with 17 mM UDP-Gal, and 17 mM MgCl2 or MnCl2, precipitated by 10% v/v dioxane, 100 mM MES-NaOH, pH 6.5, and 2.0M ammonium sulfate, room temperature, X-ray diffraction structure determination and analysis at 2.3 A resolution, determination of conformation stereochemistry, modeling
Names used: beta1,4-galactosyltransferase-I; beta4Gal-T1

Takamatsu, S.; Inoue, N.; Katsumata, T.; Nakamura, K.; Fujibayashi, Y.; Takeuchi, M. The relationship between the branch-forming glycosyltransferases and cell surface sugar chain structures (2005), Biochemistry, 44, 6343-6349.
Organisms: Homo sapiens
Substrates and products: analysis of cell surface sugar chains in the cancer cell lines, overview; UDP-galactose + GlcNAcbeta(1,2)Manalpha(1,6)(GlcNAcbeta(1,2)Manalpha(1,3))Manbeta(1,4)GlcNAcbeta(1,4)GlcNAc-PA -> UDP + Galbeta1,4-GlcNAcbeta(1,2)Manalpha(1,6)(GlcNAcbeta(1,2)Manalpha(1,3))Manbeta(1,4)GlcNAcbeta(1,4)GlcNAc-PA
Specific activity: 0.00008 µmol/min/mg (EoL-1 cell extract); 0.00013 µmol/min/mg (KU-812 cell extract); 0.00014 µmol/min/mg (THP-1 cell extract, HEL cell extract, and HL-60 cell extract); 0.00015 µmol/min/mg (MOLT-4 cell extract); 0.00016 µmol/min/mg (Bowes melanoma cell extract); 0.00021 µmol/min/mg (T-24 cell extract); 0.00025 µmol/min/mg (HuO-3N1 cell extract); 0.00037 µmol/min/mg (Namalga cell extract); 0.00039 µmol/min/mg (HepG2 cell extract); 0.00044 µmol/min/mg (YMB-1 cell extract); 0.00053 µmol/min/mg (A-549 cell extract); 0.0006 µmol/min/mg (CACO-2 cell extract, and HeLaS3 cell extract); 0.00065 µmol/min/mg (BALL-1 cell extract); 0.00084 µmol/min/mg (OS-RC-2 cell extract); 0.00122 µmol/min/mg (BeWo cell extract)
Source tissue: A-549 cell (lung carcinoma cell line); BALL-1 cell (acute promyelocytic leukemia cell line); BeWo cell (choriocarcinoma cell line, high activity); Burkitt lymphoma cell (Namalwa cells); Caco-2 cell (colon adenocarcinoma cell line); cervical carcinoma cell (HeLaS3 cells); choriocarcinoma cell (BeWo cells, high activity); colonic adenocarcinoma cell (CACO-2 cells); EoL-1 cell (eosinophilic leukemia cell line, low activity); eosinophilic leukemia cell (EoL-1 cells, low activity); erythroleukemia cell (HEL cells); HEL cell (erythroid leukemia cell line); HeLa-S3 cell (cervical carcinoma cell line); Hep-G2 cell (hepatocellular carcinoma cell line); hepatoma cell (Hep-G2 cells); HuO-3N1 cell; HuO-3N1 cell (osteosarcoma cell line); KU-812 cell (chronic myelogenous leukemia cell line); lung cancer cell (A-549 cells); melanoma cell (Bowes melanoma cell line); MOLT-4 cell (T cell leukemia cell line); monocytic leukemia cell (THP-1 cells); myeloid leukemia cell (chronic, KU-812 cells); OS-RC-2 cell; OS-RC-2 cell (renal cell carcinoma cell line); promyelocytic leukemia cell (acute, BALL-1 cells); T-24 cell (urinary bladder carcinoma cell); T-cell leukemia cell (MOLT-4 cells); THP-1 cell (monocytic leukemia cell line); urinary bladder carcinoma cell (T-24 cell); YMB-1 cell; YMB-1 cell (breast cancer cell line)
Post-translational modification: glycoprotein
pH optimum: 7.2 (assay at)
Temperature optimum: 37 °C (assay at)
Application: biotechnology (enzyme can be useful in the glycosylation of cytokines, enzymes or other glycosylated compounds modifying their functions for use in medical therapies); synthesis (enzyme can be useful in the glycosylation of cytokines, enzymes or other glycosylated compounds modifying their functions for use in medical therapies)